A KEGG ortholog group

## Pathways
* Oxidative phosphorylation (map00190)
* Metabolic pathways (map01100)

## Modules
* Cytochrome c oxidase, prokaryotes (M00155)

## Functional classification
* Enzymes > 7. Translocases > 7.1  Catalysing the translocation of protons > 7.1.1  Linked to oxidoreductase reactions > 7.1.1.9  cytochrome-c oxidase

The ortholog described above: cytochrome c oxidase subunit IV
KEGG ortholog K02277
Symbol: coxD, ctaF
EC: 7.1.1.9

## Genes in model organisms
* Bacillus subtilis subsp. subtilis 168: ctaF

## Cross-references
* COG: COG3125
* GO: 0004129
* TC: 3.D.4.4

## References
* Quirk PG et al. Cloning of the cta operon from alkaliphilic Bacillus firmus OF4 and characterization of the pH-regulated cytochrome caa3 oxidase it encodes. J Biol Chem 268:678-85 (1993) PMID:7678007
